gibberellin beta-D-glucosyltransferase
EC 2.4.1.176
Class: Transferases > Glycosyltransferases > Hexosyltransferases
Systematic name: UDP-glucose:gibberellin 2-O-beta-D-glucosyltransferase
Also called: uridine diphosphoglucose-gibberellate 7-glucosyltransferase; uridine diphosphoglucose-gibberellate 3-O-glucosyltransferase

[Reaction]
* UDP-glucose + gibberellin = UDP + gibberellin 2-O-beta-D-glucoside

[Reactions in KEGG]
* UDP-glucose + Gibberellin A3 <=> UDP + Gibberellin 2-O-beta-D-glucoside (R03680)

[Substrates]
* UDP-glucose; gibberellin

[Products]
* UDP; gibberellin 2-O-beta-D-glucoside

[Comment]
* Acts on the plant hormone gibberellin GA3 and related compounds.

[History]
* EC 2.4.1.176 created 1989

[References]
* Sembdner G et al. In vitro glucosylation of gibberellins. Biol Plant 27:231-236 (1985)
